MIBiG BGC0001806: tolaasin A

Organism: Pseudomonas tolaasii (NCBI taxon 29442)
Biosynthetic class: NRPS, Type I
Locus: KX432141.1
Annotation: completeness unknown, quality questionable.

Compounds
- tolaasin A: C91H155N21O26, 1958.1452 Da; SMILES CCC(C)C1NC(=O)C(NC(=O)C(\NC(=O)C(NC(=O)C(CC(C)C)NC(=O)C(CCC(N)=O)NC(=O)C(NC(=O)C(NC(=O)C(CC(C)C)NC(=O)C(CO)NC(=O)C(NC(=O)C(CC(C)C)NC(=O)C(CO)NC(=O)C2CCCN2C(=O)C(\NC(=O)CCCC(O)=O)=C\C)C(C)C)C(C)C)C(C)C)C(C)C)=C\C)C(C)OC(=O)C(CCCCN)NC(=O)C(CCN)NC(=O)C(CCO)NC1=O; database ids npatlas:NPA04692

Genes, in cluster order
- APU91750.1 (12885 aa, + strand): Non-Ribosomal Peptide Synthetase. predicted role: biosynthetic; domain order Condensation_Starter - AMP-binding - PCP - Condensation_Dual - AMP-binding - PCP - Condensation_Dual - AMP-binding - PCP - Condensation_Dual - AMP-binding - PCP - Condensation_Dual - AMP-binding - PCP - Condensation_Dual - AMP-binding - PCP - Condensation_Dual - AMP-binding - PCP - Condensation_Dual - AMP-binding - PCP - Condensation_Dual - AMP-binding - PCP - Condensation_Dual - AMP-binding - PCP - Condensation_Dual - AMP-binding - PCP - Condensation_Dual - AMP-binding - PCP
- APU91751.1 (6501 aa, + strand): Non-Ribosomal Peptide Synthetase. predicted role: biosynthetic; domain order Condensation_Dual - AMP-binding - PCP - Condensation_Dual - AMP-binding - PCP - Condensation_Dual - AMP-binding - PCP - Condensation_LCL - AMP-binding - PCP - Condensation_LCL - AMP-binding - PCP - Condensation_Dual - AMP-binding - PCP
- APU91752.1 (490 aa, + strand): Non-Ribosomal Peptide Synthetase. predicted role: biosynthetic, additional; domain order Thioesterase - Thioesterase

Assembly line
Modules named Unk have no recorded position, so they may be out of order or listed twice.
Module Unk01 on APU91750.1 (NRPS type1): adenylation selecting threonine [Structure-based inference; Mass spectrometry; Sequence-based prediction]
Module Unk02 on APU91750.1 (NRPS type1): adenylation selecting proline [Structure-based inference; Mass spectrometry; Sequence-based prediction]
Module Unk03 on APU91750.1 (NRPS type1): adenylation selecting serine [Structure-based inference; Mass spectrometry; Sequence-based prediction]
Module Unk04 on APU91750.1 (NRPS type1): adenylation selecting leucine [Structure-based inference; Mass spectrometry; Sequence-based prediction]
Module Unk05 on APU91750.1 (NRPS type1): adenylation selecting valine [Structure-based inference; Mass spectrometry; Sequence-based prediction]
Module Unk06 on APU91750.1 (NRPS type1): adenylation selecting serine [Structure-based inference; Mass spectrometry; Sequence-based prediction]
Module Unk07 on APU91750.1 (NRPS type1): adenylation selecting leucine [Structure-based inference; Mass spectrometry; Sequence-based prediction]
Module Unk08 on APU91750.1 (NRPS type1): adenylation selecting valine [Structure-based inference; Mass spectrometry; Sequence-based prediction]
Module Unk09 on APU91750.1 (NRPS type1): adenylation selecting valine [Structure-based inference; Mass spectrometry; Sequence-based prediction]
Module Unk10 on APU91750.1 (NRPS type1): adenylation selecting glutamine [Structure-based inference; Mass spectrometry; Sequence-based prediction]
Module Unk11 on APU91750.1 (NRPS type1): adenylation selecting leucine [Structure-based inference; Mass spectrometry; Sequence-based prediction]
Module Unk12 on APU91750.1 (NRPS type1): adenylation selecting valine [Structure-based inference; Mass spectrometry; Sequence-based prediction]
Module Unk13 on APU91751.1 (NRPS type1): adenylation selecting threonine [Structure-based inference; Mass spectrometry; Sequence-based prediction]
Module Unk14 on APU91751.1 (NRPS type1): adenylation selecting threonine [Structure-based inference; Mass spectrometry; Sequence-based prediction]
Module Unk15 on APU91751.1 (NRPS type1): adenylation selecting isoleucine, leucine [Structure-based inference; Mass spectrometry; Sequence-based prediction]
Module Unk16 on APU91751.1 (NRPS type1): adenylation selecting homoserine [Structure-based inference; Mass spectrometry; Sequence-based prediction]
Module Unk17 on APU91751.1 (NRPS type1): adenylation selecting 2,4-diaminobutyric acid [Structure-based inference; Mass spectrometry; Sequence-based prediction]
Module Unk18 on APU91751.1 (NRPS type1): adenylation selecting lysine [Structure-based inference; Mass spectrometry; Sequence-based prediction]

References: PMID 24222604